Relations of Homo sapiens 1,2-diglyceride in HumanCyc, through Pathway Commons
Pathway Commons derived these pairs by rule from the database's reactions. Any PMIDs belong to those reactions, and may not test the pair.

1,2-diglyceride is produced from 2-monoglyceride; acyl-CoA.